L-histidine biosynthesis in Burkholderia orbicola (strain MC0-3)

Class: Amino-acid biosynthesis

Sub-pathway: L-histidine from 5-phospho-alpha-D-ribose 1-diphosphate
Step 1 of 9: ATP phosphoribosyltransferase, gene hisG (Bcenmc03_0403), UniProt B1JU98, EC 2.4.2.17
  1-(5-phospho-beta-D-ribosyl)-ATP + diphosphate = 5-phospho-alpha-D-ribose 1-diphosphate + ATP [RHEA:18473]
  Location: Cytoplasm
  Function: Catalyzes the condensation of ATP and 5-phosphoribose 1-diphosphate to form N'-(5'-phosphoribosyl)-ATP (PR-ATP). Has a crucial role in the pathway because the rate of histidine biosynthesis seems to be controlled primarily by regulation of HisG enzymatic activity.
  Evidence for the pathway: by sequence model
Step 1 of 9: ATP phosphoribosyltransferase regulatory subunit, gene hisZ (Bcenmc03_1826), UniProt B1JT82
  Location: Cytoplasm
  Function: Required for the first step of histidine biosynthesis. May allow the feedback regulation of ATP phosphoribosyltransferase activity by histidine.
  Evidence for the pathway: by sequence model
Step 2 of 9: Phosphoribosyl-ATP pyrophosphatase, gene hisE (Bcenmc03_0412), UniProt B1JUA7, EC 3.6.1.31
  1-(5-phospho-beta-D-ribosyl)-ATP + H2O = 1-(5-phospho-beta-D-ribosyl)-5'-AMP + diphosphate + H(+) [RHEA:22828]
  Location: Cytoplasm
  Evidence for the pathway: by sequence model
Step 3 of 9: Phosphoribosyl-AMP cyclohydrolase, gene hisI (Bcenmc03_0411), UniProt B1JUA6, EC 3.5.4.19
  1-(5-phospho-beta-D-ribosyl)-5'-AMP + H2O = 1-(5-phospho-beta-D-ribosyl)-5-[(5-phospho-beta-D-ribosylamino)methylideneamino]imidazole-4-carboxamide [RHEA:20049]
  Cofactors: Mg(2+), Zn(2+)
  Location: Cytoplasm
  Function: Catalyzes the hydrolysis of the adenine ring of phosphoribosyl-AMP.
  Evidence for the pathway: by sequence model
Step 4 of 9: 1-(5-phosphoribosyl)-5-[(5-phosphoribosylamino)methylideneamino] imidazole-4-carboxamide isomerase, gene hisA (Bcenmc03_0409), UniProt B1JUA4, EC 5.3.1.16
  1-(5-phospho-beta-D-ribosyl)-5-[(5-phospho-beta-D-ribosylamino)methylideneamino]imidazole-4-carboxamide = 5-[(5-phospho-1-deoxy-D-ribulos-1-ylimino)methylamino]-1-(5-phospho-beta-D-ribosyl)imidazole-4-carboxamide [RHEA:15469]
  Location: Cytoplasm
  Evidence for the pathway: by sequence model
Step 5 of 9: Imidazole glycerol phosphate synthase subunit HisF, gene hisF (Bcenmc03_0410), UniProt B1JUA5, EC 4.3.2.10
  5-[(5-phospho-1-deoxy-D-ribulos-1-ylimino)methylamino]-1-(5-phospho-beta-D-ribosyl)imidazole-4-carboxamide + L-glutamine = D-erythro-1-(imidazol-4-yl)glycerol 3-phosphate + 5-amino-1-(5-phospho-beta-D-ribosyl)imidazole-4-carboxamide + L-glutamate + H(+) [RHEA:24793]
  Location: Cytoplasm
  Function: IGPS catalyzes the conversion of PRFAR and glutamine to IGP, AICAR and glutamate. The HisF subunit catalyzes the cyclization activity that produces IGP and AICAR from PRFAR using the ammonia provided by the HisH subunit.
  Evidence for the pathway: by sequence model
Step 6 of 9: Imidazoleglycerol-phosphate dehydratase, gene hisB (Bcenmc03_0406), UniProt B1JUA1, EC 4.2.1.19
  D-erythro-1-(imidazol-4-yl)glycerol 3-phosphate = 3-(imidazol-4-yl)-2-oxopropyl phosphate + H2O [RHEA:11040]
  Location: Cytoplasm
  Evidence for the pathway: by sequence model
